A human disease entry

This disease is Adult onset Still disease.
KEGG disease H01516
Also called: Adult Still disease
Category: Immune system disease

Adult-onset Still disease (AOSD) is a systemic inflammatory disorder. The disease manifestations are protean ranging from high fever, arthralgia, skin rash, sore throat, lymphadenopathy, and hepatosplenomegaly accompanied by systemic manifestations. Complications of AOSD include transient pulmonary hypertension, macrophage activation syndrome, diffuse alveolar hemorrhage, thrombotic thrombocytopenic purpura and amyloidosis. Common laboratory abnormalities include neutrophilic leukocytosis, abnormal liver function tests, and elevated acute-phase reactants (ESR, CRP, ferritin). The exact pathogenesis of AOSD is unknown. Several factors such as genetics, infectious (bacterial and viral) agents, and environmental factors have been thought to play a causative role. Although no familial trend has been reported in AOSD, some studies have reported an association between AOSD and gene polymorphism of HLA, IL-18, and MEFV. Recent advances have revealed a pivotal role of proinflammatory cytokines such as TNF-alpha, IL-1, IL-6, IL-8, and IL-18 in disease pathogenesis. Treatment consists of anti-inflammatory medications. Non-steroidal anti-inflammatory drugs have limited efficacy, and corticosteroid therapy and disease-modifying anti-rheumatic drugs are usually required.

## Classification
Human diseases in ICD-11 classification > 15 Diseases of the musculoskeletal system or connective tissue > Arthropathies > Inflammatory arthropathies > FA23  Adult-onset Still disease

## Cross-references
ICD-11: FA23
MeSH: D016706

## References
Kadavath S and Efthimiou P. Adult-onset Still's disease-pathogenesis, clinical manifestations, and new treatment options. Ann Med 47:6-14 (2015) doi:10.3109/07853890.2014.971052
Woo JH et al. Association of interleukin 18 polymorphisms with adult onset Still's disease in Korea. J Rheumatol 34:1637-9 (2007)
Nonaka F et al. Increased prevalence of MEFV exon 10 variants in Japanese patients with adult-onset Still's disease. Clin Exp Immunol 179:392-7 (2015) doi:10.1111/cei.12463
